Reaction: 2-n-Propyl-4-pentenoic acid (MNXM6740) = 2-Propyl-2,4-pentadienoic acid (MNXM9894)
Not balanced or not checked.
Compounds:
- 2-n-Propyl-4-pentenoic acid (MNXM6740; chebi:80634), C8H14O2, charge 0, SMILES C=CCC(CCC)C(=O)O
- 2-Propyl-2,4-pentadienoic acid (MNXM9894; chebi:80642), C8H12O2, charge 0, SMILES C=C/C=C(\CCC)C(=O)O

The same reaction in each source database:
- KEGG: 2-n-Propyl-4-pentenoic acid <=> 2-Propyl-2,4-pentadienoic acid
- ModelSEED: 4-Ene-VPA = 2 H+ + 2,4-Diene-VPA

Names: R08329

Source identifiers: KEGG R08329, ModelSEED rxn11856
MetaNetX MNXR111880
